RHEA:36911: (13Z,16Z,19Z,22Z)-octacosatetraenoyl-CoA + malonyl-CoA + H(+) = 3-oxo-(15Z,18Z,21Z,24Z)-triacontatetraenoyl-CoA + CO2 + CoA

Left side:
- (13Z,16Z,19Z,22Z)-octacosatetraenoyl-CoA [(13Z,16Z,19Z,22Z)-octacosatetraenoyl-CoA(4−)]: CHEBI:74285; formula C49H78N7O17P3S, charge -4; SMILES CCCCC/C=C\C/C=C\C/C=C\C/C=C\CCCCCCCCCCCC(=O)SCCNC(=O)CCNC(=O)[C@H](O)C(C)(C)COP(=O)([O-])OP(=O)([O-])OC[C@H]1O[C@@H](n2cnc3c(N)ncnc32)[C@H](O)[C@@H]1OP(=O)([O-])[O-]
- malonyl-CoA [malonyl-CoA(5−)]: CHEBI:57384; formula C24H33N7O19P3S, charge -5; SMILES CC(C)(COP(=O)([O-])OP(=O)([O-])OC[C@H]1O[C@@H](n2cnc3c(N)ncnc32)[C@H](O)[C@@H]1OP(=O)([O-])[O-])[C@@H](O)C(=O)NCCC(=O)NCCSC(=O)CC(=O)[O-]
- H(+) [hydron]: CHEBI:15378; formula H, charge 1; SMILES [H+]
Right side:
- 3-oxo-(15Z,18Z,21Z,24Z)-triacontatetraenoyl-CoA [(15Z,18Z,21Z,24Z)-3-oxotriacontatetraenoyl-CoA(4−)]: CHEBI:74286; formula C51H80N7O18P3S, charge -4; SMILES CCCCC/C=C\C/C=C\C/C=C\C/C=C\CCCCCCCCCCCC(=O)CC(=O)SCCNC(=O)CCNC(=O)[C@H](O)C(C)(C)COP(=O)([O-])OP(=O)([O-])OC[C@H]1O[C@@H](n2cnc3c(N)ncnc32)[C@H](O)[C@@H]1OP(=O)([O-])[O-]
- CO2 [carbon dioxide]: CHEBI:16526; formula CO2, charge 0; SMILES O=C=O
- CoA [coenzyme A(4−)]: CHEBI:57287; formula C21H32N7O16P3S, charge -4; SMILES CC(C)(COP(=O)([O-])OP(=O)([O-])OC[C@H]1O[C@@H](n2cnc3c(N)ncnc32)[C@H](O)[C@@H]1OP(=O)([O-])[O-])[C@@H](O)C(=O)NCCC(=O)NCCS
Reaction SMILES (left to right): CCCCC/C=C\C/C=C\C/C=C\C/C=C\CCCCCCCCCCCC(=O)SCCNC(=O)CCNC(=O)[C@H](O)C(C)(C)COP(=O)([O-])OP(=O)([O-])OC[C@H]1O[C@@H](N2C=NC3=C2N=CN=C3N)[C@H](O)[C@@H]1OP(=O)([O-])[O-].CC(C)(COP(=O)([O-])OP(=O)([O-])OC[C@H]1O[C@@H](N2C=NC3=C2N=CN=C3N)[C@H](O)[C@@H]1OP(=O)([O-])[O-])[C@@H](O)C(=O)NCCC(=O)NCCSC(=O)CC(=O)[O-].[H+]>>CCCCC/C=C\C/C=C\C/C=C\C/C=C\CCCCCCCCCCCC(=O)CC(=O)SCCNC(=O)CCNC(=O)[C@H](O)C(C)(C)COP(=O)([O-])OP(=O)([O-])OC[C@H]1O[C@@H](N2C=NC3=C2N=CN=C3N)[C@H](O)[C@@H]1OP(=O)([O-])[O-].O=C=O.CC(C)(COP(=O)([O-])OP(=O)([O-])OC[C@H]1O[C@@H](N2C=NC3=C2N=CN=C3N)[C@H](O)[C@@H]1OP(=O)([O-])[O-])[C@@H](O)C(=O)NCCC(=O)NCCS
Status: approved, chemically balanced.
Gene Ontology function: GO:0009922 fatty acid elongase activity
Specific form of: a very-long-chain acyl-CoA + malonyl-CoA + H(+) = a very-long-chain 3-oxoacyl-CoA + CO2 + CoA (RHEA:32727)

Enzymes curated in Swiss-Prot (4 proteins, 4 organisms):
- Homo sapiens (Human): ELOVL4, Very long chain fatty acid elongase 4 (Q9GZR5; physiological direction left-to-right; by similarity)
- Macaca fascicularis (Crab-eating macaque) (Cynomolgus monkey): ELOVL4, Very long chain fatty acid elongase 4 (Q95K73; physiological direction left-to-right; by similarity)
- Macaca mulatta (Rhesus macaque): ELOVL4, Very long chain fatty acid elongase 4 (Q3S8M4; physiological direction left-to-right; by similarity)
- Mus musculus (Mouse): Elovl4, Very long chain fatty acid elongase 4 (Q9EQC4; physiological direction left-to-right; curator inference; PMID:22158834)

Literature: PMID:22158834
